Lipopolysaccharide biosynthesis in Shigella boydii serotype 4 (strain Sb227)

Class: Bacterial outer membrane biogenesis

Member: Bifunctional polymyxin resistance protein ArnA, gene arnA (SBO_2292), UniProt Q31YK2, EC 2.1.2.13, 1.1.1.305
  UDP-alpha-D-glucuronate + NAD(+) = UDP-beta-L-threo-pentopyranos-4-ulose + CO2 + NADH [RHEA:24702]
  UDP-4-amino-4-deoxy-beta-L-arabinose + (6R)-10-formyltetrahydrofolate = UDP-4-deoxy-4-formamido-beta-L-arabinose + (6S)-5,6,7,8-tetrahydrofolate + H(+) [RHEA:24706]
  Function: Bifunctional enzyme that catalyzes the oxidative decarboxylation of UDP-glucuronic acid (UDP-GlcUA) to UDP-4-keto-arabinose (UDP-Ara4O) and the addition of a formyl group to UDP-4-amino-4-deoxy-L-arabinose (UDP-L-Ara4N) to form UDP-L-4-formamido-arabinose (UDP-L-Ara4FN). The modified arabinose is attached to lipid A and is required for resistance to polymyxin and cationic antimicrobial peptides.
  Evidence for the pathway: by sequence model
Member: UDP-4-amino-4-deoxy-L-arabinose--oxoglutarate aminotransferase, gene arnB (SBO_2290), UniProt Q31YK4, EC 2.6.1.87
  UDP-4-amino-4-deoxy-beta-L-arabinose + 2-oxoglutarate = UDP-beta-L-threo-pentopyranos-4-ulose + L-glutamate [RHEA:24710]
  Cofactors: pyridoxal 5'-phosphate
  Function: Catalyzes the conversion of UDP-4-keto-arabinose (UDP-Ara4O) to UDP-4-amino-4-deoxy-L-arabinose (UDP-L-Ara4N). The modified arabinose is attached to lipid A and is required for resistance to polymyxin and cationic antimicrobial peptides.
  Evidence for the pathway: by sequence model
Member: Undecaprenyl-phosphate 4-deoxy-4-formamido-L-arabinose transferase, gene arnC (SBO_2291), UniProt Q31YK3, EC 2.4.2.53
  UDP-4-deoxy-4-formamido-beta-L-arabinose + di-trans,octa-cis-undecaprenyl phosphate = 4-deoxy-4-formamido-alpha-L-arabinopyranosyl di-trans,octa-cis-undecaprenyl phosphate + UDP [RHEA:27722]
  Location: Cell inner membrane; Multi-pass membrane protein
  Evidence for the pathway: by sequence model
Member: Probable 4-deoxy-4-formamido-L-arabinose-phosphoundecaprenol deformylase ArnD, gene arnD (SBO_2293), UniProt Q31YK1, EC 3.5.1.n3
  4-deoxy-4-formamido-alpha-L-arabinopyranosyl di-trans,octa-cis-undecaprenyl phosphate + H2O = 4-amino-4-deoxy-alpha-L-arabinopyranosyl di-trans,octa-cis-undecaprenyl phosphate + formate [RHEA:27734]
  Function: Catalyzes the deformylation of 4-deoxy-4-formamido-L-arabinose-phosphoundecaprenol to 4-amino-4-deoxy-L-arabinose-phosphoundecaprenol. The modified arabinose is attached to lipid A and is required for resistance to polymyxin and cationic antimicrobial peptides.
  Evidence for the pathway: by sequence model
Member: Probable 4-amino-4-deoxy-L-arabinose-phosphoundecaprenol flippase subunit ArnE, gene arnE (SBO_2294.1), UniProt P0CB29
  Location: Cell inner membrane; Multi-pass membrane protein
  Function: Translocates 4-amino-4-deoxy-L-arabinose-phosphoundecaprenol (alpha-L-Ara4N-phosphoundecaprenol) from the cytoplasmic to the periplasmic side of the inner membrane.
  Evidence for the pathway: by sequence model
Member: Probable 4-amino-4-deoxy-L-arabinose-phosphoundecaprenol flippase subunit ArnF, gene arnF (SBO_2295), UniProt Q31YJ9
  Location: Cell inner membrane; Multi-pass membrane protein
  Function: Translocates 4-amino-4-deoxy-L-arabinose-phosphoundecaprenol (alpha-L-Ara4N-phosphoundecaprenol) from the cytoplasmic to the periplasmic side of the inner membrane.
  Evidence for the pathway: by sequence model
Member: 2-dehydro-3-deoxyphosphooctonate aldolase, gene kdsA (SBO_1852), UniProt Q31ZQ8, EC 2.5.1.55
  D-arabinose 5-phosphate + phosphoenolpyruvate + H2O = 3-deoxy-alpha-D-manno-2-octulosonate-8-phosphate + phosphate [RHEA:14053]
  Location: Cytoplasm
  Evidence for the pathway: by sequence model
Member: 3-deoxy-manno-octulosonate cytidylyltransferase, gene kdsB (SBO_2206), UniProt Q31YT2, EC 2.7.7.38
  3-deoxy-alpha-D-manno-oct-2-ulosonate + CTP = CMP-3-deoxy-beta-D-manno-octulosonate + diphosphate [RHEA:23448]
  Location: Cytoplasm
  Evidence for the pathway: by sequence model
